Reaction: D-glucose (MNXM1364061) + Alkyl cinnamate (MNXM735269) = 1-O-(trans-cinnamoyl)-beta-D-glucose (MNXM1616) + Alcohol (MNXM730842)
Not balanced or not checked.

The same reaction in each source database:
- KEGG: trans-Cinnamoyl beta-D-glucoside + Alcohol <=> Alkyl cinnamate + D-Glucose

Names: 1-O-trans-cinnamoyl-beta-D-glucopyranose:alcohol O-cinnamoyltransferase; alcohol O-cinnamoyltransferase
EC numbers: 2.3.1.152 (alcohol O-cinnamoyltransferase)
Source identifiers: KEGG R04411
MetaNetX MNXR148711
